TTTY10 (Homo sapiens): relations recorded in Comparative Toxicogenomics Database

TTTY10 is affected by benzo[a]pyrene [PMID 27901495].